Pathway: lipopolysaccharide biosynthesis
Organism: Nitrobacter hamburgensis (strain DSM 10229 / NCIMB 13809 / X14)

Class: Bacterial outer membrane biogenesis

Member: 2-dehydro-3-deoxyphosphooctonate aldolase, gene kdsA (Nham_1739), UniProt Q1QMJ3, EC 2.5.1.55
  D-arabinose 5-phosphate + phosphoenolpyruvate + H2O = 3-deoxy-alpha-D-manno-2-octulosonate-8-phosphate + phosphate [RHEA:14053]
  Location: Cytoplasm
  Evidence for the pathway: by sequence model
Member: 3-deoxy-manno-octulosonate cytidylyltransferase, gene kdsB (Nham_0376), UniProt Q1QR80, EC 2.7.7.38
  3-deoxy-alpha-D-manno-oct-2-ulosonate + CTP = CMP-3-deoxy-beta-D-manno-octulosonate + diphosphate [RHEA:23448]
  Location: Cytoplasm
  Function: Activates KDO (a required 8-carbon sugar) for incorporation into bacterial lipopolysaccharide in Gram-negative bacteria.
  Evidence for the pathway: by sequence model
